EC 1.3.98.3: coproporphyrinogen dehydrogenase

Other names: coproporphyrinogen III oxidase; oxygen-independent coproporphyrinogen-III oxidase
Class: Oxidoreductases (EC 1.-.-.-) > Acting on the CH-CH group of donors (EC 1.3.-.-) > With other, known, acceptors (EC 1.3.98.-)
Reaction catalysed:
- coproporphyrinogen III + 2 S-adenosyl-L-methionine = protoporphyrinogen IX + 2 5'-deoxyadenosine + 2 L-methionine + 2 CO2
Rhea reactions: coproporphyrinogen III + 2 S-adenosyl-L-methionine = protoporphyrinogen IX + 2 5'-deoxyadenosine + 2 L-methionine + 2 CO2 (RHEA:15425)
Comments:
- Differs from EC 1.3.3.3 by using S-adenosyl-L-methionine (AdoMet) instead of oxygen as oxidant.
- Occurs mainly in bacteria, whereas eukaryotes use the oxygen-dependent oxidase.
- The reaction starts by using an electron from the reduced form of the enzyme's [4Fe-4S] cluster to split AdoMet into methionine and the radical 5'-deoxyadenosin-5'-yl; this radical initiates attack on the 2-carboxyethyl groups, leading to their conversion into vinyl groups.
- This conversion, -.CH-CH2-COO- -> -CH=CH2 + CO2 + e(-) replaces the electron initially used.
- Formerly EC 1.3.99.22.
Cofactors recorded on its proteins: [4Fe-4S] cluster (16)
Pathways recorded on its proteins:
- Porphyrin-containing compound metabolism; protoporphyrin-IX biosynthesis; protoporphyrinogen-IX from coproporphyrinogen-III (AdoMet route) (16)

Swiss-Prot proteins (16 in 15 organisms):
- Aquifex aeolicus (strain VF5): hemN (O67886)
- Bradyrhizobium diazoefficiens (strain JCM 10833 / BCRC 13528 / IAM 13628 / NBRC 14792 / USDA 110): hemN (O31381)
- Cereibacter sphaeroides (strain ATCC 17023 / DSM 158 / JCM 6121 / CCUG 31486 / LMG 2827 / NBRC 12203 / NCIMB 8253 / ATH 2.4.1.) (Rhodobacter sphaeroides): hemN (P33770), hemZ (P51008)
- Cereibacter sphaeroides (strain ATCC 17025 / ATH 2.4.3) (Rhodobacter sphaeroides): hemN (P95651)
- Cupriavidus necator (strain ATCC 17699 / DSM 428 / KCTC 22496 / NCIMB 10442 / H16 / Stanier 337) (Ralstonia eutropha): hemN (O34162)
- Escherichia coli (strain K12): hemN (P32131)
- Helicobacter pylori (strain ATCC 700392 / 26695) (Campylobacter pylori): hemN (O25376)
- Helicobacter pylori (strain J99 / ATCC 700824) (Campylobacter pylori J99): hemN (Q9ZLH0)
- Mannheimia haemolytica (Pasteurella haemolytica): hemN (P95506)
- Paracoccus denitrificans (strain Pd 1222): hemN (Q51676)
- Pseudomonas aeruginosa (strain ATCC 15692 / DSM 22644 / CIP 104116 / JCM 14847 / LMG 12228 / 1C / PRS 101 / PAO1): hemN (P77915)
- Salmonella typhi: hemN (P0A1E2)
- Salmonella typhimurium (strain LT2 / SGSC1412 / ATCC 700720): hemN (P0A1E1)
- Synechocystis sp. (strain ATCC 27184 / PCC 6803 / Kazusa): hemN (P74132)
- Thermostichus vulcanus (Synechococcus vulcanus): hemN (O31067)
